Heterotrimeric G protein complex (GNAI1, GNB3, GNG11)
Homo sapiens, CORUM

Synonyms: GNAI1-GNB3-GNG11 complex; G protein alpha-beta-gamma trimer; G-protein alphai1-beta3-gamma11 complex
Functions: heterotrimeric G-protein complex; signal transduction; regulation of G protein-coupled receptor signaling pathway
Cell line: Sf9 cells
Purification: coimmunoprecipitation
Reference: PMID 25733868

Subunits (3):
- GNG11 (G protein subunit gamma 11): Guanine nucleotide-binding protein G(I)/G(S)/G(O) subunit gamma-11
- GNAI1 (G protein subunit alpha i1): Guanine nucleotide-binding protein G(i) subunit alpha-1
- GNB3 (G protein subunit beta 3): Guanine nucleotide-binding protein G(I)/G(S)/G(T) subunit beta-3
